iomeprol
Homo sapiens, Comparative Toxicogenomics Database, MeSH C057937

Iomeprol results in increased phosphorylation of protein:
- MAPK8, MAPK9, RELA (PMID 21036957)

Iomeprol affects the expression of protein:
- PIM1 (PMID 21036957)

Iomeprol affects the expression of protein modified form:
- STAT3 (PMID 21036957)
